Ubiquinone and other terpenoid-quinone biosynthesis in Clostridioides difficile 630
Subsystem of iCN900, a genome-scale metabolic model of Clostridioides difficile 630. It holds 10 reactions and 5 genes.

1. Tyrosine transaminase, EC 2.6.1.57, 2.6.1.5, 2.6.1.9, 2.6.1.1
   2-Oxoglutarate + L-Tyrosine ⇌ 3-(4-Hydroxyphenyl)pyruvate + L-Glutamate  (cytosol)
   Genes: aspC [CD630_01070] or aspB [CD630_13390] or CD630_28280 or hisC [CD630_15490] or hisC [CD630_22000]

2. R05611
   All-trans-Heptaprenyl diphosphate + Isopentenyl diphosphate → All-trans-Octaprenyl diphosphate + Diphosphate  (cytosol)

3. 1,4-dihydroxy-2-naphthoate octaprenyltransferase, EC 2.5.1.74
   1,4-Dihydroxy-2-naphthoate + H+ + All-trans-Octaprenyl diphosphate → 2-Demethylmenaquinol 8 + CO2 + Diphosphate  (cytosol)

4. AMMQLT8_2
   2-Demethylmenaquinol 8 + S-Adenosyl-L-methionine → S-Adenosyl-L-homocysteine + 3 H+ + Menaquinone 8  (cytosol)

5. NADH dehydrogenase (menaquinone-8 & 0 protons)
   H+ + Menaquinone 8 + NADH → Menaquinol 8 + NAD+  (cytosol)

6. Isochorismate synthase, EC 5.4.4.2
   Chorismate → Isochorismate  (cytosol)

7. 2 succinyl 6 hydroxy 2 4 cyclohexadiene 1 carboxylate synthase, EC 4.1.1.71, 4.2.99.20, 2.5.1.64, 2.2.1.9, 4.1.3.-
   2-Oxoglutarate + H+ + Isochorismate ⇌ 2-Succinyl-6-hydroxy-2,4-cyclohexadiene-1-carboxylate + CO2 + Pyruvate  (cytosol)

8. O-succinylbenzoate-CoA synthase, EC 4.2.1.113
   2-Succinyl-6-hydroxy-2,4-cyclohexadiene-1-carboxylate ⇌ H2O + O-Succinylbenzoate  (cytosol)

9. O-succinylbenzoate-CoA ligase, EC 6.2.1.26
   ATP + CoA + O-Succinylbenzoate → AMP + Diphosphate + O-Succinylbenzoyl-CoA  (cytosol)

10. Naphthoate synthase, EC 4.1.3.36
   O-Succinylbenzoyl-CoA ⇌ CoA + 1,4-Dihydroxy-2-naphthoate  (cytosol)
   Genes: crt1 [CD630_08000]